Chorismate biosynthesis in Oryza sativa subsp. japonica (Rice)

Class: Metabolic intermediate biosynthesis

Sub-pathway: chorismate from D-erythrose 4-phosphate and phosphoenolpyruvate
Step 1 of 7: Phospho-2-dehydro-3-deoxyheptonate aldolase 1, chloroplastic, gene DAHPS1 (Os03g0389700), UniProt Q75LR2, EC 2.5.1.54
  D-erythrose 4-phosphate + phosphoenolpyruvate + H2O = 7-phospho-2-dehydro-3-deoxy-D-arabino-heptonate + phosphate [RHEA:14717]
  Location: Plastid, chloroplast
Step 1 of 7: Phospho-2-dehydro-3-deoxyheptonate aldolase 2, chloroplastic, gene DAHPS2 (Os07g0622200), UniProt Q75W16, EC 2.5.1.54
  D-erythrose 4-phosphate + phosphoenolpyruvate + H2O = 7-phospho-2-dehydro-3-deoxy-D-arabino-heptonate + phosphate [RHEA:14717]
  Location: Plastid, chloroplast
Step 5 of 7: Shikimate kinase 1, chloroplastic, gene SK1 (Os02g0749300), UniProt Q5NTH4, EC 2.7.1.71
  shikimate + ATP = 3-phosphoshikimate + ADP + H(+) [RHEA:13121] PMID:15891897
  Cofactors: Mg(2+)
  Location: Plastid, chloroplast
Step 5 of 7: Shikimate kinase 2, chloroplastic, gene SK2 (Os06g0225800), UniProt Q5NTH3, EC 2.7.1.71
  shikimate + ATP = 3-phosphoshikimate + ADP + H(+) [RHEA:13121] PMID:15891897
  Cofactors: Mg(2+)
  Location: Plastid, chloroplast
Step 5 of 7: Shikimate kinase 3, chloroplastic, gene SK3 (Os04g0640600), UniProt Q7X7H9, EC 2.7.1.71
  shikimate + ATP = 3-phosphoshikimate + ADP + H(+) [RHEA:13121] PMID:15891897
  Cofactors: Mg(2+)
  Location: Plastid, chloroplast
  Function: Catalyzes the specific phosphorylation of the 3-hydroxyl group of shikimic acid using ATP as a cosubstrate.
